Chylomicron-mediated lipid transport
Signed pathway graph from Reactome. Organism: Homo sapiens.

spherical HDL:apoC-II:apoC-III:apoE activates or gives rise to (+) spherical HDL; chylomicron
APOA5 activates or gives rise to (+) long-chain fatty acids
APOC2 activates or gives rise to (+) long-chain fatty acids
APOC3 inhibits (-) long-chain fatty acids
HSPG-bound lipoprotein lipase activates or gives rise to (+) long-chain fatty acids
LDLRAP1 activates or gives rise to (+) chylomicron remnant:apoE:LDLR complex
SAR1B activates or gives rise to (+) nascent chylomicron
ApoB-48:TG:PL complex is a complex of MTP:PDI:lipid complex, phospholipids, triacylglycerols, UniProt:P04114 APOB subunit 28 2179 28-2179
nascent chylomicron is a complex of MTP:PDI:lipid complex, triacylglycerols, cholesterol esters, APOA1, APOA2, ApoB-48:TG:PL complex, APOA4, Cholesterol
nascent chylomicron activates or gives rise to (+) spherical HDL; chylomicron; nascent chylomicron
chylomicron activates or gives rise to (+) chylomicron remnant; spherical HDL:apoA-I:apoA-II:apoA-IV:apoC-II:apoC-III; chylomicron; diacylglycerols; long-chain fatty acids
spherical HDL activates or gives rise to (+) chylomicron remnant; spherical HDL:apoA-I:apoA-II:apoA-IV:apoC-II:apoC-III
LDLR is released or formed from chylomicron remnant:apoE:LDLR complex
chylomicron remnant:apoE:LDLR complex is a complex of LIPC, chylomicron remnant:apoE complex, LDLR
chylomicron remnant:apoE:LDLR complex activates or gives rise to (+) chylomicron remnant:apoE:LDLR complex
chylomicron remnant:apoE complex is a complex of chylomicron remnant, APOE, chylomicron remnant:apoE:LDLR complex

Genes (13): APOA1, APOA2, APOA4, APOA5, APOB, APOC2, APOC3, APOE, LDLR, LDLRAP1, LIPC, SAR1B, TG